D-apiose dehydrogenase
Rhea reaction RHEA:57056

Enzyme classification: EC 1.1.1.420, D-apiose dehydrogenase
Equation: D-apiofuranose + NAD(+) = D-apionolactone + NADH + H(+)
Left side:
- D-apiofuranose: CHEBI:141215; formula C5H10O5, charge 0; SMILES OC[C@@]1(O)COC(O)[C@@H]1O
- NAD(+) [NAD(1−)]: CHEBI:57540; formula C21H26N7O14P2, charge -1; SMILES NC(=O)c1ccc[n+]([C@@H]2O[C@H](COP(=O)([O-])OP(=O)([O-])OC[C@H]3O[C@@H](n4cnc5c(N)ncnc54)[C@H](O)[C@@H]3O)[C@@H](O)[C@H]2O)c1
Right side:
- D-apionolactone: CHEBI:141216; formula C5H8O5, charge 0; SMILES O=C1OC[C@](O)(CO)[C@H]1O
- NADH [NADH(2−)]: CHEBI:57945; formula C21H27N7O14P2, charge -2; SMILES NC(=O)C1=CN([C@@H]2O[C@H](COP(=O)([O-])OP(=O)([O-])OC[C@H]3O[C@@H](n4cnc5c(N)ncnc54)[C@H](O)[C@@H]3O)[C@@H](O)[C@H]2O)C=CC1
- H(+) [hydron]: CHEBI:15378; formula H, charge 1; SMILES [H+]
Reaction SMILES (left to right): OC[C@@]1(O)COC(O)[C@@H]1O.NC(=O)C1=CC=C[N+]([C@@H]2O[C@H](COP(=O)([O-])OP(=O)([O-])OC[C@H]3O[C@@H](N4C=NC5=C4N=CN=C5N)[C@H](O)[C@@H]3O)[C@@H](O)[C@H]2O)=C1>>O=C1OC[C@](O)(CO)[C@H]1O.NC(=O)C1=CN([C@@H]2O[C@H](COP(=O)([O-])OP(=O)([O-])OC[C@H]3O[C@@H](N4C=NC5=C4N=CN=C5N)[C@H](O)[C@@H]3O)[C@@H](O)[C@H]2O)C=CC1.[H+]
Status: approved, chemically balanced.
Cross-references: MetaCyc RXN-20931

Enzymes curated in Swiss-Prot (2 proteins, 2 organisms):
- Paraburkholderia graminis (strain ATCC 700544 / DSM 17151 / LMG 18924 / NCIMB 13744 / C4D1M): apsD, D-apiose dehydrogenase (B1G894; experimental; PMID:29867142)
- Rhizobium rhizogenes (strain K84 / ATCC BAA-868) (Agrobacterium radiobacter): apsD, D-apiose dehydrogenase (B9JK80; experimental; PMID:29867142)

Literature: PMID:29867142
